Ortholog: KISS1 receptor
KEGG ortholog K08374
Symbol: KISS1R

## Pathways
Neuroactive ligand-receptor interaction (map04080)
map04900 (map04900)
GnRH secretion (map04929)

## Diseases
Hypogonadotropic hypogonadism (H00255)
Precocious puberty (H00937)
Central precocious puberty (H02018)

## Functional classification
KEGG Orthology (KO) > Brite Hierarchies > Protein families: signaling and cellular processes > G protein-coupled receptors
G protein-coupled receptors > Rhodopsin family > Peptide > Galanin

## Genes in model organisms
Homo sapiens (human): KISS1R
Mus musculus (house mouse): Kiss1r
Rattus norvegicus (rat): Kiss1r
Danio rerio (zebrafish): kiss1rb, kiss1ra

## Cross-references
TC: 9.A.14.13.14

## References
Ohtaki T et al. Metastasis suppressor gene KiSS-1 encodes peptide ligand of a G-protein-coupled receptor. Nature 411:613-7 (2001) doi:10.1038/35079135
